Organism: Escherichia coli
Category: Metabolite Pathway / Metabolic

Steps
1. Sorbitol-6-phosphate [Periplasmic Space] + HPr - phosphorylated [Cytosol] => Sorbitol-6-phosphate [Cytosol] + HPr [Cytosol]; enzyme: mannose PTS permease (manY, manZ, manX) in Inner Membrane
2. Sorbitol-6-phosphate + NAD <=> NADH + Fructose 6-phosphate + Hydrogen Ion; enzyme: sorbitol-6-phosphate dehydrogenase (srlD); EC 1.1.1.140
3. Fructose 6-phosphate <=> β-D-Fructose 6-phosphate; spontaneous

Linked pathways
Glycolysis I

Proteins
Sorbitol-6-phosphate 2-dehydrogenase (srlD, P05707); PTS system mannose-specific EIIAB component (manX, P69797); Mannose permease IID component (manZ, P69805); Mannose permease IIC component (manY, P69801); Phosphocarrier protein HPr (ptsH, P0AA04)

Metabolites
Fructose 6-phosphate; Hydrogen Ion; NAD; NADH; Sorbitol-6-phosphate; β-D-Fructose 6-phosphate

Description
E. coli K-12 can utilize six existing hexitols as source of carbon and energy. Hexitols can enter bacterial cell by specific phosphotransferase system, which is consisted of mannose permease IID component, mannose permease IIC component and PTS system mannose-specific EIIAB component. Sorbitol-6-phosphate will be converted to fructose 6-phosphate by sorbitol-6-phosphate dehydrogenase with cofactor NAD. Sorbitol-6-phosphate will be transformed into β-D-Fructose 6-phosphate spontaneously, which the later product will undergo glycolysis I.

References
PMID 19054114, PMID 3553176, PMID 9205837, PMID 9278503, PMID 2457575, PMID 2411636, PMID 2960675, PMID 2951378, PMID 9097040

Pathway: D-Sorbitol Degradation II (SMP0002036, PW002022)